Reaction: PMF (MNXM01) [side 1] + L-citrulline (MNXM732471) [side 1] = PMF (MNXM01) [side 2] + L-citrulline (MNXM732471) [side 2]
Mass and charge balanced. Transport between compartments.

The same reaction in each source database:
- BiGG: L-Citrulline [cytosol] + H+ [cytosol] = H+ [extracellular] + L-Citrulline [extracellular]
- ModelSEED: H+ [outside] + Citrulline [outside] = H+ [inside] + Citrulline [inside]
- ModelSEED: H+ [inside] + Citrulline [inside] = H+ [outside] + Citrulline [outside]

Names: Citrulline reversible transport via proton symport; L-Citrulline transport in via proton symport; CITR_Lt2; L-Citrulline transport in via proton symport (extracellular to periplasm); CITR_Lt2ex; L-Citrulline transport in via proton symport (periplasm); CITR_Lt2pp

Source identifiers: BiGG CITRt2r, ModelSEED rxn05674, ModelSEED rxn30254, ModelSEED rxn30255
MetaNetX MNXR96737
